Type: small molecule
Organism: Homo sapiens

Targets:
1. [this small molecule] up-regulates the quantity of adrenaline (small molecule) as its precursor. PMID 7961964

Regulator: noradrenaline
Identifier: CHEBI:33569